alpha-terthienylmethanol
Homo sapiens, Comparative Toxicogenomics Database, MeSH C000607033

Alpha-terthienylmethanol results in increased expression of protein:
- CCNA2, CCND2 (PMID 28506552)

Alpha-terthienylmethanol results in increased phosphorylation of protein:
- CDK2, H2AX (PMID 28506552)

Interactions in context:
- Acetylcysteine inhibits the reaction [alpha-terthienylmethanol results in increased expression of CCNA2 protein] (PMID 28506552)
- Acetylcysteine inhibits the reaction [alpha-terthienylmethanol results in increased phosphorylation of H2AX protein] (PMID 28506552)

Effects on cell and tissue processes:
- alpha-terthienylmethanol results in increased apoptotic process, in Ovary, Cell Line, Tumor (PMID 28506552)
- alpha-terthienylmethanol results in increased cell death, in Ovary, Cell Line, Tumor (PMID 28506552)
- alpha-terthienylmethanol results in decreased cell population proliferation, in Ovary, Cell Line, Tumor (PMID 28506552)
- Acetylcysteine inhibits the reaction [alpha-terthienylmethanol results in increased negative regulation of mitotic cell cycle], in Ovary, Cell Line, Tumor (PMID 28506552)
- alpha-terthienylmethanol results in increased negative regulation of mitotic cell cycle, in Ovary, Cell Line, Tumor (PMID 28506552)
- CCNA2 protein affects the reaction [alpha-terthienylmethanol results in increased negative regulation of mitotic cell cycle], in Ovary, Cell Line, Tumor (PMID 28506552)
- alpha-terthienylmethanol results in increased reactive oxygen species biosynthetic process, in Ovary, Cell Line, Tumor (PMID 28506552)
